MNXR162624: S-adenosyl-L-methionine-dependent methyl transferase

Reaction: S-adenosyl-L-homocysteine + S-Methyl-L-methionine = S-adenosyl-L-methionine + L-methionine
Not balanced or not checked.
Compounds:
- S-adenosyl-L-homocysteine (MNXM1102167; chebi:57856), C14H20N6O5S, charge 0, SMILES NC1=NC=NC2=C1N=CN2[C@@H]1O[C@H](CSCC[C@H]([NH3+])C(=O)[O-])[C@@H](O)[C@H]1O
- S-Methyl-L-methionine (MNXM726752; biggM:mmet), C6H14NO2S, charge 0, SMILES C[S](C)CCC([NH3+])C(=O)[O-]
- S-adenosyl-L-methionine (MNXM1363767; chebi:59789), C15H23N6O5S, charge 1, SMILES C[S+](CC[C@H]([NH3+])C(=O)[O-])C[C@H]1O[C@@H](N2C=NC3=C2N=CN=C3N)[C@H](O)[C@@H]1O
- L-methionine (MNXM738804; chebi:57844), C5H11NO2S, charge 0, SMILES CSCC[C@H]([NH3+])C(=O)[O-]

The same reaction in each source database:
- BiGG SAM_MT (S-adenosyl-L-methionine-dependent methyl transferase): S-Adenosyl-L-homocysteine + S-Methyl-L-methionine = S-Adenosyl-L-methionine + L-Methionine
